Relations of Homo sapiens NDUFV3 in Recon X, through Pathway Commons
Pathway Commons derived these pairs by rule from the database's reactions. Any PMIDs belong to those reactions, and may not test the pair.

NDUFV3 catalyses a step that follows the step catalysed by ABAT [PMID 2925663, 7721088, 8155713, 8269919, 8786138, 9417993 and 1 more]; ALDH1B1 [PMID 7180843, 10453733, 11047755, 19185523, 19185524]; ALDH2 [PMID 7180843, 10453733, 11047755, 19185523, 19185524]; ALDH3A2 [PMID 7180843, 10453733, 11047755, 19185523, 19185524]; ALDH7A1 [PMID 7180843, 10453733, 11047755, 19185523, 19185524]; ALDH9A1 [PMID 7180843, 10453733, 11047755, 19185523, 19185524]; CFAP410 [PMID 340460, 2115809, 2923620, 3338458, 7180843, 8401296 and 8 more]; COQ3 [PMID 1965190, 7180843, 7380842, 10777520, 11051212, 19185523 and 1 more]; ENTPD1 [PMID 3081514, 7180843, 19185523, 19185524]; ENTPD3 [PMID 3081514, 7180843, 19185523, 19185524]; ENTPD8 [PMID 3081514, 7180843, 19185523, 19185524]; LEFTY1 [PMID 3597357, 7180843, 9214289, 19185523, 19185524]; MARK1 [PMID 340460, 2115809, 2923620, 3338458, 7180843, 8401296 and 8 more]; PFKL [PMID 340460, 2115809, 2923620, 3338458, 7180843, 8401296 and 8 more]; PFKM [PMID 340460, 2115809, 2923620, 3338458, 7180843, 8401296 and 8 more]; PFKP [PMID 340460, 2115809, 2923620, 3338458, 7180843, 8401296 and 8 more]; PYCR1 [PMID 3597357, 7180843, 9214289, 19185523, 19185524]; PYCR2 [PMID 3597357, 7180843, 9214289, 19185523, 19185524]; PYCR3 [PMID 3597357, 7180843, 9214289, 19185523, 19185524]; VNN1 [PMID 7180843, 10453733, 11047755, 19185523, 19185524]; VNN2 [PMID 7180843, 10453733, 11047755, 19185523, 19185524]; VNN3P [PMID 7180843, 10453733, 11047755, 19185523, 19185524].
NDUFV3 catalyses a step that precedes the step catalysed by ABAT [PMID 2925663, 7721088, 8155713, 8269919, 8786138, 9417993 and 1 more]; ALDH1B1 [PMID 7180843, 10453733, 11047755, 19185523, 19185524]; ALDH2 [PMID 7180843, 10453733, 11047755, 19185523, 19185524]; ALDH3A2 [PMID 7180843, 10453733, 11047755, 19185523, 19185524]; ALDH7A1 [PMID 7180843, 10453733, 11047755, 19185523, 19185524]; ALDH9A1 [PMID 7180843, 10453733, 11047755, 19185523, 19185524]; CFAP410 [PMID 340460, 2115809, 2923620, 3338458, 7180843, 8401296 and 8 more]; ENTPD1 [PMID 3081514, 7180843, 19185523, 19185524]; ENTPD3 [PMID 3081514, 7180843, 19185523, 19185524]; ENTPD8 [PMID 3081514, 7180843, 19185523, 19185524]; LEFTY1 [PMID 3597357, 7180843, 9214289, 19185523, 19185524]; MARK1 [PMID 340460, 2115809, 2923620, 3338458, 7180843, 8401296 and 8 more]; PFKL [PMID 340460, 2115809, 2923620, 3338458, 7180843, 8401296 and 8 more]; PFKM [PMID 340460, 2115809, 2923620, 3338458, 7180843, 8401296 and 8 more]; PFKP [PMID 340460, 2115809, 2923620, 3338458, 7180843, 8401296 and 8 more]; PYCR1 [PMID 3597357, 7180843, 9214289, 19185523, 19185524]; PYCR2 [PMID 3597357, 7180843, 9214289, 19185523, 19185524]; PYCR3 [PMID 3597357, 7180843, 9214289, 19185523, 19185524]; VNN1 [PMID 7180843, 10453733, 11047755, 19185523, 19185524]; VNN2 [PMID 7180843, 10453733, 11047755, 19185523, 19185524]; VNN3P [PMID 7180843, 10453733, 11047755, 19185523, 19185524].
NDUFV3 controls consumption of 4-Aminobutanoate [PMID 2925663, 8155713, 8269919, 8786138, 9417993]; 4-ammoniobutanal [PMID 2925663, 8155713, 8269919, 8786138, 9417993]; coenzyme Q10 [PMID 7180843, 9878551, 11695836, 12231006, 12837546, 14741580 and 5 more].
NDUFV3 controls production of 4-Aminobutanoate [PMID 2925663, 8155713, 8269919, 8786138, 9417993]; 4-ammoniobutanal [PMID 2925663, 8155713, 8269919, 8786138, 9417993]; ubiquinol-10 [PMID 7180843, 19185523, 19185524].
NDUFV3 is in a complex with NDUFA1 [PMID 12611891, 14681455, 16756485, 16828051, 24344204, 30030361]; NDUFA10 [PMID 12611891, 14681455, 16756485, 16828051, 17438127, 24344204 and 1 more]; NDUFA11 [PMID 12611891, 14681455, 15317750, 16756485, 16828051, 24344204 and 1 more]; NDUFA12 [PMID 12611891, 14681455, 15317750, 16756485, 16828051, 24344204 and 1 more]; NDUFA13 [PMID 12611891, 14681455, 15317750, 16756485, 16828051, 24344204 and 1 more]; NDUFA2 [PMID 12611891, 14681455, 15317750, 16756485, 16828051, 24344204 and 1 more]; NDUFA3 [PMID 12611891, 14681455, 16756485, 16828051, 24344204, 30030361]; NDUFA4 [PMID 12611891]; NDUFA5 [PMID 12611891, 14681455, 15317750, 16756485, 16828051, 24344204 and 1 more]; NDUFA6 [PMID 12611891, 14681455, 16756485, 16828051, 24344204, 30030361]; NDUFA7 [PMID 12611891, 14681455, 15317750, 16756485, 16828051, 24344204 and 1 more]; NDUFA8 [PMID 12611891, 14681455, 16756485, 16828051, 24344204, 30030361]; NDUFA9 [PMID 12611891, 14681455, 16756485, 16828051, 17438127, 24344204 and 1 more]; NDUFAB1 [PMID 12611891, 14681455, 16756485, 16828051, 24344204, 30030361]; NDUFB1 [PMID 12611891, 14681455, 16756485, 16828051, 24344204, 30030361]; NDUFB10 [PMID 12611891, 14681455, 16756485, 16828051, 24344204, 30030361]; NDUFB2 [PMID 12611891, 14681455, 16756485, 16828051, 24344204, 30030361]; NDUFB3 [PMID 12611891, 14681455, 16756485, 16828051, 24344204, 30030361]; NDUFB4 [PMID 12611891, 14681455, 16756485, 16828051, 24344204, 30030361]; NDUFB5 [PMID 12611891, 14681455, 16756485, 16828051, 24344204, 30030361]; NDUFB6 [PMID 12611891, 14681455, 16756485, 16828051, 24344204, 30030361]; NDUFB7 [PMID 12611891, 14681455, 16756485, 16828051, 24344204, 30030361]; NDUFB8 [PMID 12611891, 14681455, 16756485, 16828051, 17438127, 24344204 and 1 more]; NDUFB9 [PMID 12611891, 14681455, 16756485, 16828051, 24344204, 30030361]; NDUFC1 [PMID 12611891, 14681455, 16756485, 16828051, 24344204, 30030361].
NDUFV3 is in a complex with NDUFC2 [PMID 12611891, 14681455, 16756485, 16828051, 24344204, 30030361]; NDUFS1 [PMID 12611891, 14681455, 15317750, 16756485, 16828051, 17438127 and 2 more]; NDUFS2 [PMID 12611891, 14681455, 15317750, 16756485, 16828051, 17438127 and 2 more]; NDUFS3 [PMID 12611891, 14681455, 15317750, 16756485, 16828051, 24344204 and 1 more]; NDUFS4 [PMID 12611891, 14681455, 15317750, 16756485, 16828051, 17438127 and 2 more]; NDUFS5 [PMID 12611891, 14681455, 16756485, 16828051, 24344204, 30030361]; NDUFS6 [PMID 12611891, 14681455, 15317750, 16756485, 16828051, 17438127 and 2 more]; NDUFS7 [PMID 12611891, 14681455, 15317750, 16756485, 16828051, 17438127 and 2 more]; NDUFS8 [PMID 12611891, 14681455, 15317750, 16756485, 16828051, 24344204 and 1 more]; NDUFV1 [PMID 12611891, 14681455, 15317750, 16756485, 16828051, 17438127 and 2 more]; NDUFV2 [PMID 12611891, 14681455, 15317750, 16756485, 16828051, 17438127 and 2 more]; TUSC3.